Published model T_Maritima: Peptidoglycan biosynthesis
Organism: Thermotoga maritima MSB8
1 reaction.
The model file names no subsystems; reactions are grouped by the subsystem or pathway that their identifiers have in BiGG, VMH, KEGG or MetaCyc, so a group may be only a fragment of its pathway.

- Undecaprenyl-diphospho-N-acetylmuramoyl-(N-acetylglucosamine)-L-alanyl-gamma-D-glutamyl-L-lysyl-D-alanyl-D-alanine => H+ + Peptidoglycan subunit of Thermotoga maritima + Undecaprenyl diphosphate in the cytoplasm. Peptidoglycan subunit synthesis, no gene assigned.